Relations of Homo sapiens KIF2B in Comparative Toxicogenomics Database, through Pathway Commons

KIF2B is affected by benzo[a]pyrene [PMID 27901495, 30157460]; methotrexate [PMID 24449571].